Reaction: 20 ADP (MNXM40333) + 20 phosphate (MNXM9) = BIOMASS + 4.01 GMP (MNXM1101285) + 2.2 CMP (MNXM1103302) + 2.39 UMP (MNXM1104823) + 6.6 L-alanine (MNXM1105732) + 1.22 N-acetyl-alpha-D-glucosamine 1-phosphate (MNXM1105798) + 0.38 N-acetyl-D-glucosamine (MNXM1105935) + 5.21 L-leucine (MNXM1106761) + 1.78 UDP-N-acetyl-alpha-D-muramate (MNXM1107410) + 1.45 L-histidine (MNXM1107769) + 4.48 L-asparagine (MNXM1107821) + 2.12 L-proline (MNXM114) + 5.3 Glucosyl Phosphoglycerol (SA) (MNXM11696) + 0.23 D-Glucosamine 1-phosphate (MNXM1364051) + 0.38 D-glucose (MNXM1364061) + 5.45 L-lysine (MNXM1364268) + 4.48 L-aspartate (MNXM1364497) + 2.54 L-threonine (MNXM142) + 4.12 L-valine (MNXM199) + 0.73 dTMP (MNXM257) + 0.53 dCMP (MNXM266) + 3.51 glycine (MNXM29) + 8.72 L-glutamine (MNXM37) + 20 ATP (MNXM3) + 0.76 dAMP (MNXM432) + 0.012068 Diglucosyl-diacylglycerol (SA) (MNXM50699) + 2.86 Minor teichoic acid (acetylgalactosamine glucose phosphate, n=30) (MNXM5305) + 0.01 Phosphatidylananine SA (MNXM6379) + 0.01 Phosphatidylglycine SA (MNXM6380) + 0.01 Phosphatidylleucine SA (MNXM6381) + 0.15 Phosphatidyllysine SA (MNXM6382) + 1.27 (2S,6S)-2,6-diaminopimelate (MNXM644) + 3.11 AMP (MNXM728294) + 4.06 L-isoleucine (MNXM728337) + 0.6 dGMP (MNXM736654) + 2.6 L-serine (MNXM737787) + 0.79 L-cysteine (MNXM738068) + 1.94 L-methionine (MNXM738804) + 3.88 L-arginine (MNXM739527) + 9.68 L-glutamate (MNXM741173) + 1.27 L-tryptophan (MNXM741553) + 3.33 L-phenylalanine (MNXM741664) + 2.3 L-tyrosine (MNXM76) + 2.31 Phosphatidylglycerol (Ecoli) (MNXM90562) + 0.42 1,2-Diacylglycerol (E.coli) (MNXM90584) + 2.51 Cardiolipin (Ecoli) (MNXM91138) + 0.89 Phosphatidylethanolamine (ecoli) (MNXM91271) + 0.01 SA Free Fatty Acids (MNXM92650) + 20 H2O (WATER)
Not balanced or not checked.
Compounds:
- ADP (MNXM40333; chebi:456216), C10H12N5O10P2, charge -3, SMILES NC1=NC=NC2=C1N=CN2[C@@H]1O[C@H](COP(=O)([O-])OP(=O)([O-])[O-])[C@@H](O)[C@H]1O
- phosphate (MNXM9; chebi:43474), HO4P, charge -2, SMILES [H]OP(=O)([O-])[O-]
- BIOMASS (BIOMASS; mnx:BIOMASS)
- GMP (MNXM1101285; chebi:58115), C10H12N5O8P, charge -2, SMILES NC1=NC2=C(N=CN2[C@@H]2O[C@H](COP(=O)([O-])[O-])[C@@H](O)[C@H]2O)C(=O)N1
- CMP (MNXM1103302; chebi:60377), C9H12N3O8P, charge -2, SMILES NC1=NC(=O)N([C@@H]2O[C@H](COP(=O)([O-])[O-])[C@@H](O)[C@H]2O)C=C1
- UMP (MNXM1104823; chebi:57865), C9H11N2O9P, charge -2, SMILES O=C1C=CN([C@@H]2O[C@H](COP(=O)([O-])[O-])[C@@H](O)[C@H]2O)C(=O)N1
- L-alanine (MNXM1105732; chebi:57972), C3H7NO2, charge 0, SMILES C[C@H]([NH3+])C(=O)[O-]
- N-acetyl-alpha-D-glucosamine 1-phosphate (MNXM1105798; chebi:57776), C8H14NO9P, charge -2, SMILES CC(=O)N[C@H]1[C@@H](OP(=O)([O-])[O-])O[C@H](CO)[C@@H](O)[C@@H]1O
- N-acetyl-D-glucosamine (MNXM1105935; chebi:506227), C8H15NO6, charge 0, SMILES CC(=O)N[C@H]1C(O)O[C@H](CO)[C@@H](O)[C@@H]1O
- L-leucine (MNXM1106761; chebi:57427), C6H13NO2, charge 0, SMILES CC(C)C[C@H]([NH3+])C(=O)[O-]
- UDP-N-acetyl-alpha-D-muramate (MNXM1107410; chebi:70757), C20H28N3O19P2, charge -3, SMILES CC(=O)N[C@H]1[C@@H](OP(=O)([O-])OP(=O)([O-])OC[C@H]2O[C@@H](N3C=CC(=O)NC3=O)[C@H](O)[C@@H]2O)O[C@H](CO)[C@@H](O)[C@@H]1O[C@H](C)C(=O)[O-]
- L-histidine (MNXM1107769; chebi:57595), C6H9N3O2, charge 0, SMILES [NH3+][C@@H](CC1=CNC=N1)C(=O)[O-]
- L-asparagine (MNXM1107821; chebi:58048), C4H8N2O3, charge 0, SMILES NC(=O)C[C@H]([NH3+])C(=O)[O-]
- L-proline (MNXM114; chebi:60039), C5H9NO2, charge 0, SMILES O=C([O-])[C@@H]1CCC[NH2+]1
- Glucosyl Phosphoglycerol (SA) (MNXM11696; biggM:glcp_SA)
- D-Glucosamine 1-phosphate (MNXM1364051; biggM:gam1p), C6H14NO8P, charge 0, SMILES [NH3+]C1C(OP(=O)([O-])O)OC(CO)C(O)C1O
- D-glucose (MNXM1364061; chebi:4167), C6H12O6, charge 0, SMILES OC[C@H]1OC(O)[C@H](O)[C@@H](O)[C@@H]1O
- L-lysine (MNXM1364268; chebi:32551), C6H15N2O2, charge 1, SMILES [NH3+]CCCC[C@H]([NH3+])C(=O)[O-]
- L-aspartate (MNXM1364497; chebi:29991), C4H6NO4, charge -1, SMILES [NH3+][C@@H](CC(=O)[O-])C(=O)[O-]
- L-threonine (MNXM142; chebi:57926), C4H9NO3, charge 0, SMILES C[C@@H](O)[C@H]([NH3+])C(=O)[O-]
- L-valine (MNXM199; chebi:57762), C5H11NO2, charge 0, SMILES CC(C)[C@H]([NH3+])C(=O)[O-]
- dTMP (MNXM257; chebi:63528), C10H13N2O8P, charge -2, SMILES CC1=CN([C@H]2C[C@H](O)[C@@H](COP(=O)([O-])[O-])O2)C(=O)NC1=O
- dCMP (MNXM266; chebi:57566), C9H12N3O7P, charge -2, SMILES NC1=NC(=O)N([C@H]2C[C@H](O)[C@@H](COP(=O)([O-])[O-])O2)C=C1
- glycine (MNXM29; chebi:57305), C2H5NO2, charge 0, SMILES [NH3+]CC(=O)[O-]
- L-glutamine (MNXM37; chebi:58359), C5H10N2O3, charge 0, SMILES NC(=O)CC[C@H]([NH3+])C(=O)[O-]
- ATP (MNXM3; chebi:30616), C10H12N5O13P3, charge -4, SMILES NC1=NC=NC2=C1N=CN2[C@@H]1O[C@H](COP(=O)([O-])OP(=O)([O-])OP(=O)([O-])[O-])[C@@H](O)[C@H]1O
- dAMP (MNXM432; chebi:58245), C10H12N5O6P, charge -2, SMILES NC1=NC=NC2=C1N=CN2[C@H]1C[C@H](O)[C@@H](COP(=O)([O-])[O-])O1
- Diglucosyl-diacylglycerol (SA) (MNXM50699; biggM:dgdcg_SA)
- Minor teichoic acid (acetylgalactosamine glucose phosphate, n=30) (MNXM5305; biggM:tcam)
- Phosphatidylananine SA (MNXM6379; biggM:pala_SA)
- Phosphatidylglycine SA (MNXM6380; biggM:pgly_SA)
- Phosphatidylleucine SA (MNXM6381; biggM:pleu_SA)
- Phosphatidyllysine SA (MNXM6382; biggM:plys_SA)
- (2S,6S)-2,6-diaminopimelate (MNXM644; chebi:57609), C7H14N2O4, charge 0, SMILES [NH3+][C@@H](CCC[C@H]([NH3+])C(=O)[O-])C(=O)[O-]
- AMP (MNXM728294; chebi:456215), C10H12N5O7P, charge -2, SMILES NC1=NC=NC2=C1N=CN2[C@@H]1O[C@H](COP(=O)([O-])[O-])[C@@H](O)[C@H]1O
- L-isoleucine (MNXM728337; chebi:58045), C6H13NO2, charge 0, SMILES CC[C@H](C)[C@H]([NH3+])C(=O)[O-]
- dGMP (MNXM736654; chebi:57673), C10H12N5O7P, charge -2, SMILES NC1=NC2=C(N=CN2[C@H]2C[C@H](O)[C@@H](COP(=O)([O-])[O-])O2)C(=O)N1
- L-serine (MNXM737787; chebi:33384), C3H7NO3, charge 0, SMILES [NH3+][C@@H](CO)C(=O)[O-]
- L-cysteine (MNXM738068; chebi:35235), C3H7NO2S, charge 0, SMILES [NH3+][C@@H](CS)C(=O)[O-]
- L-methionine (MNXM738804; chebi:57844), C5H11NO2S, charge 0, SMILES CSCC[C@H]([NH3+])C(=O)[O-]
- L-arginine (MNXM739527; chebi:32682), C6H15N4O2, charge 1, SMILES NC(=[NH2+])NCCC[C@H]([NH3+])C(=O)[O-]
- L-glutamate (MNXM741173; chebi:29985), C5H8NO4, charge -1, SMILES [NH3+][C@@H](CCC(=O)[O-])C(=O)[O-]
- L-tryptophan (MNXM741553; chebi:57912), C11H12N2O2, charge 0, SMILES [NH3+][C@@H](CC1=CNC2=C1C=CC=C2)C(=O)[O-]
- L-phenylalanine (MNXM741664; chebi:58095), C9H11NO2, charge 0, SMILES [NH3+][C@@H](CC1=CC=CC=C1)C(=O)[O-]
- L-tyrosine (MNXM76; chebi:58315), C9H11NO3, charge 0, SMILES [NH3+][C@@H](CC1=CC=C(O)C=C1)C(=O)[O-]
- Phosphatidylglycerol (Ecoli) (MNXM90562; biggM:pg_EC)
- 1,2-Diacylglycerol (E.coli) (MNXM90584; biggM:12dgr_EC)
- Cardiolipin (Ecoli) (MNXM91138; biggM:clpn_EC)
- Phosphatidylethanolamine (ecoli) (MNXM91271; biggM:pe_EC)
- SA Free Fatty Acids (MNXM92650; biggM:SA_FREE_FA)
- H2O (WATER; mnx:WATER), H2O, charge 0, SMILES [H]O[H]

The same reaction in each source database:
- BiGG: 20 ADP C10H12N5O10P2 + 20 H+ + 20 Phosphate = BIOMASS + 1.27 LL-2,6-Diaminoheptanedioate + 0.38 N-Acetyl-D-glucosamine + 1.22 N-Acetyl-D-glucosamine 1-phosphate + 6.6 L-Alanine + 3.11 AMP C10H12N5O7P + 3.88 L-Arginine + 4.48 L-Asparagine + 4.48 L-Aspartate + 20 ATP C10H12N5O13P3 + 2.2 CMP C9H12N3O8P + 0.79 L-Cysteine + 0.76 DAMP C10H12N5O6P + 0.53 DCMP C9H12N3O7P + 0.6 DGMP C10H12N5O7P + 0.73 DTMP C10H13N2O8P + 0.23 D-Glucosamine 1-phosphate + 0.38 D-Glucose + 8.72 L-Glutamine + 9.68 L-Glutamate + 3.51 Glycine + 4.01 GMP C10H12N5O8P + 20 H2O H2O + 1.45 L-Histidine + 4.06 L-Isoleucine + 5.21 L-Leucine + 5.45 L-Lysine + 1.94 L-Methionine + 3.33 L-Phenylalanine + 2.12 L-Proline + 2.6 L-Serine + 2.54 L-Threonine + 1.27 L-Tryptophan + 2.3 L-Tyrosine + 1.78 UDP-N-acetylmuramate + 2.39 UMP C9H11N2O9P + 4.12 L-Valine + 0.42 1,2-Diacylglycerol  (E.coli) + 0.01 SA Free Fatty Acids + 2.51 Cardiolipin (Ecoli) + 0.012068 Diglucosyl-diacylglycerol (SA) + 5.3 Glucosyl Phosphoglycerol (SA) + 0.01 Phosphatidylananine SA + 0.89 Phosphatidylethanolamine (ecoli) + 2.31 Phosphatidylglycerol (Ecoli) + 0.01 Phosphatidylglycine SA + 0.01 Phosphatidylleucine SA + 0.15 Phosphatidyllysine SA + 2.86 Minor teichoic acid (acetylgalactosamine glucose phosphate, n=30)

Names: SA biomass 3 without ions

Source identifiers: BiGG BIOMASS_SA_3a
MetaNetX MNXR142690
